Protein: Sirpa (signal-regulatory protein alpha)
Species: Rattus norvegicus
Database: PhosphoSitePlus regulatory sites
Protein type: Cell adhesion; Cell surface; Membrane protein, integral; Motility/polarity/chemotaxis; Receptor, misc.
UniProt: P97710

Modified sites with a known effect (2):
- Y477 phosphorylation: RPEDTLTyADLDMVH | function: molecular association, regulation | protein binding: SHP-2 (induced) | PMID 9535915
- Y501 phosphorylation: PEPSFSEyASVQVQR | function: molecular association, regulation | protein binding: SHP-2 (induced) | PMID 9535915
